PR:000029190
Mus musculus, iPTMnet

Note: the organism is that of the substrates

Substrates (phosphorylation sites) (1):
- Bad (BCL2-associated agonist of cell death): S128 (PRO); PMID 12049737
